Target: TAB3
Organism: Homo sapiens
Identifier: Q8N5C8
Protein name: TGF-beta-activated kinase 1 and MAP3K7-binding protein 3

Regulation collected from pathway and interaction resources:
- MAP3K7 (Mitogen-activated protein kinase kinase kinase 7) acts on TAB3 [HINT, InnateDB, IntAct, Macrophage, NetPath, PhosphoPoint, SPIKE, Wang; PMID 18021073, 21903422, 22081109, 31127032, 32707033, 35271311, 14633987, 14670075, 17158449, 17384642, 14743216, 17145710]
- TRAF6 (TNF receptor-associated factor 6) activates TAB3 [CancerCellMap, HINT, HPRD, InnateDB, KEGG-MEDICUS, NetPath, SIGNOR, SPIKE; PMID 14633987, 12496252, 15327770, 25290089, 17145710]
- MAPKAPK2 (MAP kinase-activated protein kinase 2) acts on TAB3 [PhosphoSite, dbPTM; PMID 18021073]
- MAPKAPK3 (MAP kinase-activated protein kinase 3) acts on TAB3 [PhosphoSite, dbPTM; PMID 18021073]
- RIPK1 (Receptor-interacting serine/threonine-protein kinase 1) activates TAB3 [SIGNOR; PMID 19927120]
- SMAD7 (SMAD family member 7) activates TAB3 [InnateDB, SIGNOR; PMID 17384642]
- TLR3 (Toll-like receptor 3) activates TAB3 [InnateDB, Wang; PMID 12609980]
- Signalling regulators without a cited paper, each activates TAB3: RIPK2, TICAM1 [Wang]
- E2F4 (Transcription factor E2F4) regulates transcription of TAB3 [HTRIdb; PMID 17531812]
- HIF1A (Hypoxia-inducible factor 1-alpha) regulates transcription of TAB3 [HTRIdb; PMID 19828020]
- hsa-miR-195-5p targets the mRNA of TAB3 [miRTarBase; PMID 23487264]
- hsa-miR-23b-3p targets the mRNA of TAB3 [miRTarBase; PMID 22660635]
- Phosphorylation at Ser60 by MAPK14 [PhosphoSite]
- Phosphorylation at Thr404 by MAPK14 [PhosphoSite]
- Phosphorylation at Ser506 by MAPKAPK3 [PhosphoSite, dbPTM; PMID 18021073]; MAPKAPK2 [PhosphoSite, dbPTM; PMID 18021073]
- Binding partners, no direction known: BECN1 [IntAct, Lit-BM-17; PMID 22081109, 21976705]; DYNC2I2 [InnateDB, Lit-BM-17; PMID 19521662]; MAP3K7CL [HPRD, HuRI, IntAct, SPIKE; PMID 16189514, 25416956, 32296183, 17145710]; NR2C2 [CancerCellMap, NetPath, Wang; PMID 14633987]; TAB1 [HINT, HPRD, InnateDB, NetPath, Wang; PMID 18021073, 21903422, 27880917, 33961781, 14670075]; TRAF2 [CancerCellMap, HINT, HPRD, InnateDB, NetPath, SPIKE, Wang; PMID 14633987, 19150425]; UBC [DIP, HINT, Lit-BM-17; PMID 22158122, 15327770, 19820708, 19927120, 25642820, 28190767, 30348973]

Intercellular roles and location: intracellular
SIGNOR pathways: NF-KB Canonical
NetPath pathways: Interleukin-1 (IL-1); Tumor necrosis factor (TNF) alpha